mc4r (ZFIN:ZDB-GENE-021223-2)
GO-CAM causal activity model. Organism: Danio rerio.

Annotated activities:
- mc4r acts causally upstream of or within regulation of growth [genetic interaction: PMID 23869017]
- mc4r acts causally upstream of or within negative regulation of feeding behavior [mutant phenotype: PMID 23300705]
- mc4r acts causally upstream of or within adenylate cyclase-activating G protein-coupled receptor signaling pathway [direct assay: PMID 23869017]